25-Hydroxycholesterol (cpd11199) in ModelSEED biochemistry

formula C27H46O2, charge 0, mass 402.0; SMILES C[C@H](CCCC(C)(C)O)[C@H]1CC[C@H]2[C@@H]3CC=C4C[C@@H](O)CC[C@]4(C)[C@H]3CC[C@]12C; InChIKey INBGSXNNRGWLJU-ZHHJOTBYSA-N

Synonyms: 5-Cholestene-3beta,25-diol; Cholest-5-ene-3beta,25-diol; cholest-5-ene-3beta,25-diol

KEGG C15519; MetaCyc CPD-7285; ChEBI 42977; BiGG xol25oh

Formed in:
- O2 + Cholesterol + AH2 <=> H2O + 25-Hydroxycholesterol + A (rxn07205, EC 1.14.99.38)
- O2 + Cholesterol + Donor-H2 <=> H2O + 25-Hydroxycholesterol + Acceptor (rxn17144, EC 1.14.99.38)
- H2O + Cholesterol + Acceptor <=> 25-Hydroxycholesterol + Donor-H2 (rxn44336, EC 1.17.99.M1)
- O2 + 2 H+ + Cholesterol + Donor-H2 <=> H2O + 25-Hydroxycholesterol + Sulfur-Acceptors (rxn49388)
- NADPH + O2 + H+ + Cholesterol => H2O + NADP + 25-Hydroxycholesterol (rxn52220)
- O2 + Cholesterol + reduced [NADPH--hemoprotein reductase] <=> H2O + H+ + 25-Hydroxycholesterol + oxidized [NADPH--hemoprotein reductase] (rxn52921)
- O2 + Cholesterol + Reduced flavin <=> H2O + H+ + 25-Hydroxycholesterol + Flavin (rxn60036)
Consumed in:
- NADPH + O2 + H+ + 25-Hydroxycholesterol => H2O + NADP + 7alpha,25-Dihydroxycholesterol (rxn04988, EC 1.14.13.100)
- O2 + 25-Hydroxycholesterol + Reduced flavin <=> H2O + H+ + 7alpha,25-Dihydroxycholesterol + Flavin (rxn40566, EC 1.14.14.29)
- O2 + 25-Hydroxycholesterol + reduced [NADPH--hemoprotein reductase] <=> H2O + H+ + 7alpha,25-Dihydroxycholesterol + oxidized [NADPH--hemoprotein reductase] (rxn49614)